Level of organisation: Individual
Component: process viral release from host cell (GO:0019076), action increased
Upstream events: Increased SARS-CoV-2 production
Taxa (evidence): human (high), cat (high), rhesus macaque (high), Nyctereutes procyonoides (high), Odocoileus virginianus texanus (high), mink (high), Vulpes vulpes (moderate), Golden hamsters (high), ferret (moderate), Tupaia belangeri chinensis (high), Peromyscus maniculatus bairdii (high), Mephitis mephitis (high), Neotoma cinerea (high), Oryctolagus cuniculus (high)
Life stages: All life stages (high)
Sex: Unspecific (high)

Name: Viral infection and host-to-host transmission, proliferated
Key event 1939, AOP-Wiki

Part of:
- Binding of SARS-CoV-2 to ACE2 leads to viral infection proliferation (AOP 430, as adverse outcome)

How it works:
Much is now understood in terms of human-to-human COVID-19 transmission. Coronaviruses, as with many other respiratory viruses, are transmitted primarily through respiratory droplets, but can also spread through aerosols, fecal-oral transmission, or contact with contaminated surfaces (Harrison et al. 2020). Respiratory droplets and aerosols containing the virus are generated through an infected person coughing, sneezing or talking, and enter the secondary host system through upper and lower respiratory tissues, with the lung being the primary tropism. Barriers to transmission in place worldwide include social distancing, face shields, cloth masks, frequent hand washing, and surface disinfection (Harrison et al. 2020).
Widespread testing and contact tracing were later instituted, and more effective (medical-grade) masks also became available (Fritz et al., 2023). Fritz et al. (2023) determined that the most effective control measure in reducing COVID-19 spread is a comprehensive testing strategy, until vaccination levels can establish herd immunity.
Vaccination is the standard strategy for reducing or eliminating viral disease transmission, symptoms, and mortality in humans, and in some cases domesticated animals. COVID-19 vaccines were developed using mRNA technology to deliver the viral spike protein sequence against which the host would develop antibodies. The first to gain Emergency Use Authorization from the U.S. Food and Drug Administration (FDA) were the Pfizer-BioNTech (BNT162b2) and Moderna vaccines in December 2020 (Katella, 2023). The effectiveness of the vaccines is monitored by the U.S. Centers for Disease Control (CDC, 2023) with criteria as follows:
- Hospitalization for COVID-19 or medically attended COVID-19 (e.g., emergency department visits)
- Death due to COVID-19
- Post-COVID Conditions and multisystem inflammatory syndrome (MIS)
- Symptomatic SARS-CoV-2 infection
Prevention of transmission is not part of this monitoring program, however, recent studies have estimated vaccination effect on transmission of the SARS-CoV-2 alpha and delta variants. Vaccines BNT162b2 and ChAdOx1 nCoV-19 (a vaccine developed at Oxford University, England, using an adenoviral vector) were found to be less effective in preventing transmission than preventing serious disease outcomes. Variation in polymerase chain reaction (PCR) cycle-threshold (Ct) values in index patients, which indicate viral load, explained 7 to 23% of vaccine-associated reductions in index-to-secondary patient transmission for the two variants (Eyre et al., 2022). This means viral load was not the only factor in transmission, and other factors associated with positive PCR tests in contacts included the type of exposure between patients and contacts and the age of the index patient. The highest rates of PCR positivity were seen after household exposures of index patients at least 40 years old compared with exposures at the workplace, educational facilities, or events (Eyre et al., 2022). Braeye et al. (2023) in a 2020-21 Belgian contact tracing study showed vaccine effectiveness against transmission (VET) for BNT162b2 for primary vaccination at 96% against Alpha, 87% against Delta and 31% against Omicron. A booster elevated protection against Omicron to 68%, but 150–200 days after booster-vaccination protection waned somewhat for Delta to 71% and for Omicron to 55% (Braeye et al., 2023).
Different control measures will be required to prevent future spillover from the reservoir species (bats in the case of betacoronaviruses) and potential intermediate host species. Indeed, the original intermediate host of the SARS-CoV-2 virus has yet to be identified (Delahay et al. 2021). However, Wuhan, China, was the epicenter of the SARS-CoV-2 pandemic, and Worobey et al. (2022) reported that live animals, many of which proved to be susceptible to the virus, were sold at the Huanan Wholesale Market in Wuhan in late 2019. Worobey et al. (2022) found SARS-CoV-2-positive environmental samples associated with the spaces where the live animals were housed. These animals included raccoon dogs and red foxes (species shown to transmit the virus; Table 1), and other species related to known transmitters like the mink (members of the Mustelidae family including the Asian badger and hog badger).
This key event is therefore focused primarily on the species of potential concern, exposure and transmission routes across species, and the conditions indicative of or conducive toward cross-species spillover of zoonoses or infectious viral diseases of animal origin.
Species of Potential Concern
The reservoir host for SARS-CoV-2-like viruses is believed to be the bat. See Table 1 below for species known to transmit SARS-CoV-2.
Exposure and Transmission Routes
SARS-CoV-2-infected media (respiratory droplets, bodily fluids, tissues, feces): Exposure routes are the pathway into the body of the virus shed from an infected reservoir host animal to the intermediate host, or either type of host animal to humans. These routes may include inhalation, oral, or through broken skin or mucosal membranes (e.g., eyes, nostrils) after touching contaminated media or surfaces and then touching the face (Harrison et al. 2020). Animals may transfer saliva or nasal discharge directly through facial contact, licking or biting. Transmission occurs through these routes when the virus reaches a tissue with cells that allow entry and replication.
Spillover Conditions
Conditions that allow for exposure and transmission across species:
- Close proximity of animal communities (bats to potential intermediate hosts; wildlife to domestic animal farms).
- Direct human contact with wildlife (Kreuder Johnson et al. 2015), including:
- Zoos, wildlife farms, domesticated animal farms, feeding and animal care;
- Hunting and dressing wild game;
- Cleaning of storage buildings, barns, or other structures that may be used by wildlife for shelter, breeding, or feeding, with potential for feces or other contamination (CDC, 2021);
- Wet markets where live animals or bush meat are traded;
- Research facilities that express viruses from wild samples in cell culture, that house potential host species, or that collect and store bodily fluid or tissue samples.
- Virus isolated from animal species shows genomic similarity to the human virus, but also high host plasticity to be capable of cross-species viral immune evasion and replication (Kreuder Johnson et al. 2015).
- Spillover species and new host species share genetic similarity in the components of the cell entry, immune system and replication machinery (Warren et al. 2019). That is, the virus can enter the cell and evade the virus detection and immediate systemic type I interferon (IFN) response to allow replication and generation of viral load in both species. The viral proteins must be capable of interacting with the appropriate cellular proteins in either species. The most studied and considered indicative of infectability is the ACE2 and other cell entry proteins.

How it is measured or detected:
Either the virus or antibodies can be detected with available tests. Active infection can be detected through PCR tests from nasal swab, oropharyngeal swab, rectal swab or saliva samples that indicate the quantity and/or presence of the virus. Antibodies can be detected in blood using various assays including immunofluorescence. Methods used are as follows:
- ELISA, Indirect immunofluorescence assay (IIFA) for antibodies (Schlottau et al. 2020; Freuling et al. 2020)
- Virus neutralization test (VNT) for antibodies (Schlottau et al. 2020; Freuling et al. 2020)
- Quantitative reverse transcription PCR (qRT-PCR) for viral load (log10 genome copies) (Freuling et al. 2020)
- Titration (Tissue culture infectious dose where 50% of infected cells display cytopathic effect [TCID50 assay]: levels of infectious virus, or viral titre) (Freuling et al. 2020)
- Virus-specific immunoglobulin characterization (Freuling et al. 2020)
- SARS-CoV-2 spike protein neutralizing antibodies in saliva from animals that developed serum antibodies (Freuling et al. 2020)
- Serum sample, autopsy, histopathology for tissue lesions (Schlottau et al. 2020; Freuling et al. 2020)
- Viral whole genome sequencing (Kuchipudi et al., 2022)

Taxonomic applicability:
Life Stage and Sex. Viral load was not influenced by age or sex according to Challenger et al. (2022), however more recently Hughes et al. (2023) found wild-type- or Alpha-infected children 5–11-years old had lower viral loads than adults based on PCR cycles, so might transmit less than adults, but smaller differences in viral loads with age were observed in Delta infections. In terms of sex, infection rate and viral load were found not to differ (Arnold et al., 2022; Qi et al., 2021; Cheemarla et al., 2021).
Taxonomic. No non-mammalian vertebrates have been found to become infected with SARS-CoV-2. Many mammals have tested positive according to PCR tests for viral RNA and antibody test evidence (see compilation by EFSA/Nielson et al, 2023). However, some that have tested positive for RNA or antibodies were determined not to transmit or shed the virus. These include Cattle (Bos taurus; Ulrich et al., 2020), bank vole (Myodes glareolus; Ulrich et al., 2021), and domestic dogs (Canis lupus familiaris; Bosco-Lauth, Hartwig et al., 2021). Several experimentally exposed species did not become infected and hence, did not shed the virus, including coyote (Canis latrans; Porter et al., 2022), pig (Sus scrofa; Schlottau et al., 2020), and in one study by Bosco-Lauth, Root et al. (2021) the house mouse (Mus musculus), Wyoming ground squirrel (Urocitellus elegans), fox squirrel (Sciurus niger), black-tailed prairie dog (Cynomys ludovicianus), raccoon (Procyon lotor), and cottontail rabbits (Sylvilagus sp.).
Studies in which animals experimentally inoculated or naturally infected were tested for viral shedding and found to transmit the original Wuhan virus include Primates and species in Table 1.
Table 1. Species that transmit or shed infectious SARS-CoV-2 virus. |
Common name | Species | References
White-tailed deer | Odocoileus virginianus texanus | Cool, 2022; Palmer, 2021; Martins, 2022; Chandler, 2021; Kuchipudi, 2022; Pickering, 2022; McBride, 2023
Cat | Felis catus | Bosco-Lauth, Hartwig, et al. 2021
European (NZ white) rabbit | Oryctolagus cuniculus | Myktykyn, 2021
Golden (Syrian) hamster | Mesocricetus auratus | Sia, 2020; Hoagland, 2021
Raccoon dog | Nyctereutes procyonoides | Freuling 2020
European mink | Mustela lutreola | Oude Munnink, 2020; Mastutik, 2022; Fenollar, 2021; Molenaar 2022
American mink | Neovison vison | Ip, 2021; Harrington, 2021
Striped skunk | Mephitis mephitis | Bosco-Lauth, Root, et al. 2021
Deer mouse | Peromyscus maniculatus bairdii | Bosco-Lauth, Root, et al. 2021
Bushy-tailed wood rat | Neotoma cinerea | Bosco-Lauth, Root, et al. 2021
Tree shrew | Tupaia belangeris | Zhao 2020
Ferret | Mustela putorius furo | Schlottau 2020; Kim, 2020
Red fox | Vulpes vulpes | Porter, 2022, Yes/Jemersic, 2021, No
| | |
An example of a study of infection and transmission was conducted among raccoon dogs (Freuling et al., 2020). Nine naive animals received intranasal inoculations with 105 50% tissue culture infectious dose (TCID50) SARS-CoV-2 2019_nCoV Muc-IMB-1, and 3 naive animals were introduced in cages separated from the inoculated animals by meshed wire 24 hours after inoculation. Six inoculated and two contact animals became infected; none showed clinical symptoms. Viral RNA was measured by qPCR in nasal, oropharyngeal, and rectal swab samples collected on days 2, 4, 8, 12, 16, 21, and 28, and the levels of infectious virus was determined by titration on Vero E6 cells. The inoculated animals shed virus in nasal and oropharyngeal swab samples on days 2–4. The mean viral genome load was highest for nasal swab samples at 3.2 (range 1.0–6.45) log10 genome copies/mL, and nasal swab viral titers peaked at 4.125 log10 TCID50/mL on day 2. Viral RNA was first detected in a contact animal 7 days after contact (Freuling et al., 2020).
Early in the pandemic, mink farms were found to be hotspots of non-human COVID-19 spread in both Europe and North America (Fenollar et al., 2021). In the Netherlands, Oude Munnink et al., (2020) showed that the virus was initially introduced from humans working or living at the farms and mutated through widespread circulation among mink. They also documented the first transmission from the mink back to humans (Oude Munnink et al., 2020). Ip et al. (2021) surveyed coronavirus-infected animals in Utah, USA, near mink farms affected by a SARS-CoV-2 outbreak. They suggest that mink farms could be potential hot spots for coronavirus spillover. According to Harrington et al., (2020), wild American minks (Neovison vison) are also a concern for the spread and mutation of SARS-CoV-2, considering their broad native range in North America and introduced range (via escape from farms) across Eurasia and southern South America.
Several researchers have reported wide-spread infection and transmission among wild and captive white-tailed deer:
- Palmer et al. (2021) conducted intranasal inoculations of deer fawns with SARS-CoV-2, resulting in infection and shedding of infectious virus in nasal secretions. The infected animals were found to transmit the virus to contact deer.
- Chandler et al., (2021) conducted SARS-CoV-2 tests on 624 serum samples taken before and during the pandemic from wild deer in the US states of Michigan, Illinois, Pennsylvania, and New York. Antibodies were detected in 152 samples (40%) from 2021, 3 samples from 2020, and one sample from 2019, but all 2011-2018 samples were negative.
- Martins, et al., 2022 found that white-tailed deer fawns shed infectious virus in nasal and oral secretions up to 5 days after intranasal inoculation with SARS-CoV-2 B.1 lineage, with deer-to-deer transmission occurring on day 3 post-inoculation. Contact animals added on days 6 and 9 did not become infected. Multiple sites of virus replication were revealed in adults, as infectious virus was detected up to 6 days after inoculation in nasal secretions, and respiratory-, lymphoid-, and central nervous system tissues.
- Cool, et al., 2022 investigated transmission in adult white-tailed deer co-infected with both the SARS-CoV-2 ancestral lineage A and the alpha variant of concern (VOC) B.1.1.7. Presence and transmission of each strain was determined using next-generation sequencing, with the finding that the alpha VOC B.1.1.7 isolate outcompeted ancestral lineage A. They found direct contact transmission and also vertical transmission from doe to fetus.
- Kuchipudi et al., 2022 tested for the presence of SARS-CoV-2 RNA by RT-PCR in 283 retropharyngeal lymph node (RPLN) samples from 151 free-living and 132 captive deer in Iowa from April 2020 through January of 2021, with positive results in 94 (33.2%) of the 283 samples. Over a 7-wk period during the peak deer hunting season, SARS-CoV-2 RNA was detected in 80 of 97 (82.5%) RPLN samples. Whole genome sequencing revealed presence of 12 SARS-CoV-2 lineages with two B lineages accounting for 75% of samples. The results suggest multiple human-to-deer transmission events followed by deer-to-deer spread.
- Pickering et al. (2022) identified a new and highly divergent lineage of SARS-CoV-2 with 76 consensus mutations including 37 previously associated with non-human animal hosts, and evidence of host adaptation under neutral selection. They also provide the first evidence of a SARS-CoV-2 deer-to-human transmission, indicating that a high divergent mutated strain can be generated in deer and transmitted back to humans.
- McBride et al., (2023) found that SARS-CoV-2 was introduced from humans into white-tailed deer more than 30 times in Ohio, USA November 2021-March 2022. Transmission within deer populations continued for 2–8 months and over an area covering hundreds of kilometers. They also found SARS-CoV-2 evolution to be three-times faster in white-tailed deer, with different mutational biases and selection pressures compared to humans.
The deer’s susceptibility is in contrast to more resistant species in the Order Artiodactyla including pigs, cattle, and horses. More than 600 race horses in California were tested through 2020 for viral presence in nasal secretions (qPCR) and serum antibodies (ELISA), with 0% positive qPCR tests and 5.9% positive for serum antibodies to SARS-CoV-2 (Lawton et al., 2022). Also note that in the Family Canidae, raccoon dogs and red foxes may transmit the original Wuhan SARS-CoV-2 strain while domestic dogs and coyotes do not, therefore taxonomic relatedness is not necessarily a predictor of infection and transmission. Early in the pandemic, cross-species similarity in the viral entry receptor angiotensin converting enzyme 2 (ACE2) protein sequence to the human ACE2 sequence was studied as a predictor of potential infectability (Damas et al., 2020). However, empirical evidence has shown that some species with low ACE2 similarity, such as the mink, are highly susceptible. While other factors including the type I interferon (IFN-I) pathway proteins are being studied for predictive potential, empirical testing is currently the most reliable method of determining species susceptibility to infection, and more studies are needed to determine which species may be capable of transmitting the virus.

References:
Arnold, C. G., Libby, A., Vest, A., Hopkinson, A., & Monte, A. A. (2022). Immune mechanisms associated with sex-based differences in severe COVID-19 clinical outcomes. Biology of Sex Differences, 13(1), 7. https://doi.org/10.1186/s13293-022-00417-3
Bosco-Lauth, A. M., Hartwig, A. E., Porter, S. M., Gordy, P. W., Nehring, M., Byas, A. D., VandeWoude, S., Ragan, I. K., Maison, R. M., & Bowen, R. A. (2020). Experimental infection of domestic dogs and cats with SARS-CoV-2: Pathogenesis, transmission, and response to reexposure in cats. Proceedings of the National Academy of Sciences, 117(42), 26382–26388. https://doi.org/10.1073/pnas.2013102117
Bosco-Lauth, A. M., Root, J. J., Porter, S. M., Walker, A. E., Guilbert, L., Hawvermale, D., Pepper, A., Maison, R. M., Hartwig, A. E., Gordy, P., Bielefeldt-Ohmann, H., & Bowen, R. A. (2021). Peridomestic Mammal Susceptibility to Severe Acute Respiratory Syndrome Coronavirus 2 Infection. Emerging Infectious Diseases, 27(8), 2073–2080. https://doi.org/10.3201/eid2708.210180
Braeye, T., Catteau, L., Brondeel, R., Van Loenhout, J. A. F., Proesmans, K., Cornelissen, L., Van Oyen, H., Stouten, V., Hubin, P., Billuart, M., Djiena, A., Mahieu, R., Hammami, N., Van Cauteren, D., & Wyndham-Thomas, C. (2023). Vaccine effectiveness against transmission of alpha, delta and omicron SARS-COV-2-infection, Belgian contact tracing, 2021–2022. Vaccine, 41(20), 3292–3300. https://doi.org/10.1016/j.vaccine.2023.03.069
CDC, 2021. https://www.cdc.gov/hantavirus/hps/transmission.html
CDC, 2023. https://www.cdc.gov/coronavirus/2019-ncov/vaccines/effectiveness/how-they-work.html
Challenger, J. D., Foo, C. Y., Wu, Y., Yan, A. W. C., Marjaneh, M. M., Liew, F., Thwaites, R. S., Okell, L. C., & Cunnington, A. J. (2022). Modelling upper respiratory viral load dynamics of SARS-CoV-2. BMC Medicine, 20(1), 25. https://doi.org/10.1186/s12916-021-02220-0
Chandler, J. C., Bevins, S. N., Ellis, J. W., Linder, T. J., Tell, R. M., Jenkins-Moore, M., Root, J. J., Lenoch, J. B., Robbe-Austerman, S., DeLiberto, T. J., Gidlewski, T., Kim Torchetti, M., & Shriner, S. A. (2021). SARS-CoV-2 exposure in wild white-tailed deer ( Odocoileus virginianus ). Proceedings of the National Academy of Sciences, 118(47), e2114828118. https://doi.org/10.1073/pnas.2114828118
Cheemarla, N. R., Watkins, T. A., Mihaylova, V. T., Wang, B., Zhao, D., Wang, G., Landry, M. L., & Foxman, E. F. (2021). Dynamic innate immune response determines susceptibility to SARS-CoV-2 infection and early replication kinetics. Journal of Experimental Medicine, 218(8), e20210583. https://doi.org/10.1084/jem.20210583
Conceicao, C., Thakur, N., Human, S., Kelly, J. T., Logan, L., Bialy, D., Bhat, S., Stevenson-Leggett, P., Zagrajek, A. K., Hollinghurst, P., Varga, M., Tsirigoti, C., Tully, M., Chiu, C., Moffat, K., Silesian, A. P., Hammond, J. A., Maier, H. J., Bickerton, E., … Bailey, D. (2020). The SARS-CoV-2 Spike protein has a broad tropism for mammalian ACE2 proteins. PLOS Biology, 18(12), e3001016. https://doi.org/10.1371/journal.pbio.3001016
Cool, K., Gaudreault, N. N., Morozov, I., Trujillo, J. D., Meekins, D. A., McDowell, C., Carossino, M., Bold, D., Mitzel, D., Kwon, T., Balaraman, V., Madden, D. W., Artiaga, B. L., Pogranichniy, R. M., Roman-Sosa, G., Henningson, J., Wilson, W. C., Balasuriya, U. B. R., García-Sastre, A., & Richt, J. A. (2022). Infection and transmission of ancestral SARS-CoV-2 and its alpha variant in pregnant white-tailed deer. Emerging Microbes & Infections, 11(1), 95–112. https://doi.org/10.1080/22221751.2021.2012528
Damas, J., Hughes, G. M., Keough, K. C., Painter, C. A., Persky, N. S., Corbo, M., Hiller, M., Koepfli, K.-P., Pfenning, A. R., Zhao, H., Genereux, D. P., Swofford, R., Pollard, K. S., Ryder, O. A., Nweeia, M. T., Lindblad-Toh, K., Teeling, E. C., Karlsson, E. K., & Lewin, H. A. (2020). Broad host range of SARS-CoV-2 predicted by comparative and structural analysis of ACE2 in vertebrates. Proceedings of the National Academy of Sciences, 117(36), 22311–22322. https://doi.org/10.1073/pnas.2010146117
Delahay, R. J., De La Fuente, J., Smith, G. C., Sharun, K., Snary, E. L., Flores Girón, L., Nziza, J., Fooks, A. R., Brookes, S. M., Lean, F. Z. X., Breed, A. C., & Gortazar, C. (2021). Assessing the risks of SARS-CoV-2 in wildlife. One Health Outlook, 3(1), 7. https://doi.org/10.1186/s42522-021-00039-6
EFSA Panel on Animal Health and Welfare (AHAW), Nielsen, S. S., Alvarez, J., Bicout, D. J., Calistri, P., Canali, E., Drewe, J. A., Garin‐Bastuji, B., Gonzales Rojas, J. L., Gortázar, C., Herskin, M., Michel, V., Miranda Chueca, M. Á., Padalino, B., Pasquali, P., Roberts, H. C., Spoolder, H., Velarde, A., Viltrop, A., … Ståhl, K. (2023). SARS‐CoV‐2 in animals: Susceptibility of animal species, risk for animal and public health, monitoring, prevention and control. EFSA Journal, 21(2). https://doi.org/10.2903/j.efsa.2023.7822
Eyre, D. W., Taylor, D., Purver, M., Chapman, D., Fowler, T., Pouwels, K. B., Walker, A. S., & Peto, T. E. A. (2022). Effect of Covid-19 Vaccination on Transmission of Alpha and Delta Variants. New England Journal of Medicine, 386(8), 744–756. https://doi.org/10.1056/NEJMoa2116597
Fenollar, F., Mediannikov, O., Maurin, M., Devaux, C., Colson, P., Levasseur, A., Fournier, P.-E., & Raoult, D. (2021). Mink, SARS-CoV-2, and the Human-Animal Interface. Frontiers in Microbiology, 12, 663815. https://doi.org/10.3389/fmicb.2021.663815
Freuling, C. M., Breithaupt, A., Müller, T., Sehl, J., Balkema-Buschmann, A., Rissmann, M., Klein, A., Wylezich, C., Höper, D., Wernike, K., Aebischer, A., Hoffmann, D., Friedrichs, V., Dorhoi, A., Groschup, M. H., Beer, M., & Mettenleiter, T. C. (2020). Susceptibility of Raccoon Dogs for Experimental SARS-CoV-2 Infection. Emerging Infectious Diseases, 26(12), 2982–2985. https://doi.org/10.3201/eid2612.203733
Fritz, M., Gries, T., & Redlin, M. (2023). The effectiveness of vaccination, testing, and lockdown strategies against COVID-19. International Journal of Health Economics and Management, 23(4), 585–607. https://doi.org/10.1007/s10754-023-09352-1
Harrington, L. A., Díez‐León, M., Gómez, A., Harrington, A., Macdonald, D. W., Maran, T., Põdra, M., & Roy, S. (2021). Wild American mink ( Neovison vison ) may pose a COVID‐19 threat. Frontiers in Ecology and the Environment, 19(5), 266–267. https://doi.org/10.1002/fee.2344
Harrison, A. G., Lin, T., & Wang, P. (2020). Mechanisms of SARS-CoV-2 Transmission and Pathogenesis. Trends in Immunology, 41(12), 1100–1115. https://doi.org/10.1016/j.it.2020.10.004
Hoagland, D. A., Møller, R., Uhl, S. A., Oishi, K., Frere, J., Golynker, I., Horiuchi, S., Panis, M., Blanco-Melo, D., Sachs, D., Arkun, K., Lim, J. K., & tenOever, B. R. (2021). Leveraging the antiviral type I interferon system as a first line of defense against SARS-CoV-2 pathogenicity. Immunity, 54(3), 557-570.e5. https://doi.org/10.1016/j.immuni.2021.01.017
Hughes, D. M., Cheyne, C. P., Ashton, M., Coffey, E., Crozier, A., Semple, M. G., Buchan, I., & García-Fiñana, M. (2023). Association of SARS-CoV-2 viral load distributions with individual demographics and suspected variant type: Results from the Liverpool community testing pilot, England, 6 November 2020 to 8 September 2021. Eurosurveillance, 28(4). https://doi.org/10.2807/1560-7917.ES.2023.28.4.2200129
Ip, H. S., Griffin, K. M., Messer, J. D., Winzeler, M. E., Shriner, S. A., Killian, M. L., K. Torchetti, M., DeLiberto, T. J., Amman, B. R., Cossaboom, C. M., Harvey, R. R., Wendling, N. M., Rettler, H., Taylor, D., Towner, J. S., Barton Behravesh, C., & Blehert, D. S. (2021). An Opportunistic Survey Reveals an Unexpected Coronavirus Diversity Hotspot in North America. Viruses, 13(10), p2016. https://doi.org/10.3390/v13102016
Jemeršić, L., Lojkić, I., Krešić, N., Keros, T., Zelenika, T. A., Jurinović, L., Skok, D., Bata, I., Boras, J., Habrun, B., & Brnić, D. (2021). Investigating the Presence of SARS CoV-2 in Free-Living and Captive Animals. Pathogens, 10(6), 635. https://doi.org/10.3390/pathogens10060635
Katella, K., (2023). Comparing the COVID-19 Vaccines: How Are They Different? Website: YaleMedicine.org, October 5, 2023 (https://www.yalemedicine.org/news/covid-19-vaccine-comparison)
Kim, Y.-I., Kim, S.-G., Kim, S.-M., Kim, E.-H., Park, S.-J., Yu, K.-M., Chang, J.-H., Kim, E. J., Lee, S., Casel, M. A. B., Um, J., Song, M.-S., Jeong, H. W., Lai, V. D., Kim, Y., Chin, B. S., Park, J.-S., Chung, K.-H., Foo, S.-S., … Choi, Y. K. (2020). Infection and Rapid Transmission of SARS-CoV-2 in Ferrets. Cell Host & Microbe, 27(5), 704-709.e2. https://doi.org/10.1016/j.chom.2020.03.023
Kreuder Johnson, C., Hitchens, P. L., Smiley Evans, T., Goldstein, T., Thomas, K., Clements, A., Joly, D. O., Wolfe, N. D., Daszak, P., Karesh, W. B., & Mazet, J. K. (2015). Spillover and pandemic properties of zoonotic viruses with high host plasticity. Scientific Reports, 5(1), 14830. https://doi.org/10.1038/srep14830
Kuchipudi, S. V., Surendran-Nair, M., Ruden, R. M., Yon, M., Nissly, R. H., Vandegrift, K. J., Nelli, R. K., Li, L., Jayarao, B. M., Maranas, C. D., Levine, N., Willgert, K., Conlan, A. J. K., Olsen, R. J., Davis, J. J., Musser, J. M., Hudson, P. J., & Kapur, V. (2022). Multiple spillovers from humans and onward transmission of SARS-CoV-2 in white-tailed deer. Proceedings of the National Academy of Sciences, 119(6), e2121644119. https://doi.org/10.1073/pnas.2121644119
Lawton, K. O. Y., Arthur, R. M., Moeller, B. C., Barnum, S., & Pusterla, N. (2022). Investigation of the Role of Healthy and Sick Equids in the COVID-19 Pandemic through Serological and Molecular Testing. Animals, 12(5), 614. https://doi.org/10.3390/ani12050614
Martins, M., Boggiatto, P. M., Buckley, A., Cassmann, E. D., Falkenberg, S., Caserta, L. C., Fernandes, M. H. V., Kanipe, C., Lager, K., Palmer, M. V., & Diel, D. G. (2022). From Deer-to-Deer: SARS-CoV-2 is efficiently transmitted and presents broad tissue tropism and replication sites in white-tailed deer. PLOS Pathogens, 18(3), e1010197. https://doi.org/10.1371/journal.ppat.1010197
McBride, D. S., Garushyants, S. K., Franks, J., Magee, A. F., Overend, S. H., Huey, D., Williams, A. M., Faith, S. A., Kandeil, A., Trifkovic, S., Miller, L., Jeevan, T., Patel, A., Nolting, J. M., Tonkovich, M. J., Genders, J. T., Montoney, A. J., Kasnyik, K., Linder, T. J., … Bowman, A. S. (2023). Accelerated evolution of SARS-CoV-2 in free-ranging white-tailed deer. Nature Communications, 14(1), 5105. https://doi.org/10.1038/s41467-023-40706-y
Molenaar, R. J., Vreman, S., Hakze-van Der Honing, R. W., Zwart, R., De Rond, J., Weesendorp, E., Smit, L. A. M., Koopmans, M., Bouwstra, R., Stegeman, A., & Van Der Poel, W. H. M. (2020). Clinical and Pathological Findings in SARS-CoV-2 Disease Outbreaks in Farmed Mink ( Neovison vison ). Veterinary Pathology, 57(5), 653–657. https://doi.org/10.1177/0300985820943535
Moustaqil, M., Ollivier, E., Chiu, H.-P., Van Tol, S., Rudolffi-Soto, P., Stevens, C., Bhumkar, A., Hunter, D. J. B., Freiberg, A. N., Jacques, D., Lee, B., Sierecki, E., & Gambin, Y. (2021). SARS-CoV-2 proteases PLpro and 3CLpro cleave IRF3 and critical modulators of inflammatory pathways (NLRP12 and TAB1): Implications for disease presentation across species. Emerging Microbes & Infections, 10(1), 178–195. https://doi.org/10.1080/22221751.2020.1870414
Mykytyn, A. Z., Lamers, M. M., Okba, N. M. A., Breugem, T. I., Schipper, D., Van Den Doel, P. B., Van Run, P., Van Amerongen, G., De Waal, L., Koopmans, M. P. G., Stittelaar, K. J., Van Den Brand, J. M. A., & Haagmans, B. L. (2021). Susceptibility of rabbits to SARS-CoV-2. Emerging Microbes & Infections, 10(1), 1–7. https://doi.org/10.1080/22221751.2020.1868951
Oude Munnink, B. B., Sikkema, R. S., Nieuwenhuijse, D. F., Molenaar, R. J., Munger, E., Molenkamp, R., Van Der Spek, A., Tolsma, P., Rietveld, A., Brouwer, M., Bouwmeester-Vincken, N., Harders, F., Der Honing, R. H., Wegdam-Blans, M. C. A., Bouwstra, R. J., GeurtsvanKessel, C., Van Der Eijk, A. A., Velkers, F. C., Smit, L. A. M., … Koopmans, M. P. G. (2020). Jumping back and forth: Anthropozoonotic and zoonotic transmission of SARS-CoV-2 on mink farms [Preprint]. Genomics. https://doi.org/10.1101/2020.09.01.277152
Palmer, M. V., Martins, M., Falkenberg, S., Buckley, A., Caserta, L. C., Mitchell, P. K., Cassmann, E. D., Rollins, A., Zylich, N. C., Renshaw, R. W., Guarino, C., Wagner, B., Lager, K., & Diel, D. G. (2021). Susceptibility of White-Tailed Deer (Odocoileus virginianus) to SARS-CoV-2. Journal of Virology, 95(11), e00083-21. https://doi.org/10.1128/JVI.00083-21
Pickering, B., Lung, O., Maguire, F., Kruczkiewicz, P., Kotwa, J. D., Buchanan, T., Gagnier, M., Guthrie, J. L., Jardine, C. M., Marchand-Austin, A., Massé, A., McClinchey, H., Nirmalarajah, K., Aftanas, P., Blais-Savoie, J., Chee, H.-Y., Chien, E., Yim, W., Banete, A., … Bowman, J. (2022). Divergent SARS-CoV-2 variant emerges in white-tailed deer with deer-to-human transmission. Nature Microbiology, 7(12), 2011–2024. https://doi.org/10.1038/s41564-022-01268-9
Porter, S. M., Hartwig, A. E., Bielefeldt-Ohmann, H., Bosco-Lauth, A. M., & Root, J. J. (2022). Susceptibility of Wild Canids to SARS-CoV-2. Emerging Infectious Diseases, 28(9), 1852–1855. https://doi.org/10.3201/eid2809.220223
Qi, S., Ngwa, C., Morales Scheihing, D. A., Al Mamun, A., Ahnstedt, H. W., Finger, C. E., Colpo, G. D., Sharmeen, R., Kim, Y., Choi, H. A., McCullough, L. D., & Liu, F. (2021). Sex differences in the immune response to acute COVID-19 respiratory tract infection. Biology of Sex Differences, 12(1), 66. https://doi.org/10.1186/s13293-021-00410-2
Rui, Y., Su, J., Shen, S., Hu, Y., Huang, D., Zheng, W., Lou, M., Shi, Y., Wang, M., Chen, S., Zhao, N., Dong, Q., Cai, Y., Xu, R., Zheng, S., & Yu, X.-F. (2021). Unique and complementary suppression of cGAS-STING and RNA sensing- triggered innate immune responses by SARS-CoV-2 proteins. Signal Transduction and Targeted Therapy, 6(1), 123. https://doi.org/10.1038/s41392-021-00515-5
Schlottau, K., Rissmann, M., Graaf, A., Schön, J., Sehl, J., Wylezich, C., Höper, D., Mettenleiter, T. C., Balkema-Buschmann, A., Harder, T., Grund, C., Hoffmann, D., Breithaupt, A., & Beer, M. (2020). SARS-CoV-2 in fruit bats, ferrets, pigs, and chickens: An experimental transmission study. The Lancet Microbe, 1(5), e218–e225. https://doi.org/10.1016/S2666-5247(20)30089-6
Sia, S. F., Yan, L.-M., Chin, A. W. H., Fung, K., Choy, K.-T., Wong, A. Y. L., Kaewpreedee, P., Perera, R. A. P. M., Poon, L. L. M., Nicholls, J. M., Peiris, M., & Yen, H.-L. (2020). Pathogenesis and transmission of SARS-CoV-2 in golden hamsters. Nature, 583(7818), 834–838. https://doi.org/10.1038/s41586-020-2342-5
Ulrich, L., Michelitsch, A., Halwe, N., Wernike, K., Hoffmann, D., & Beer, M. (2021). Experimental SARS-CoV-2 Infection of Bank Voles. Emerging Infectious Diseases, 27(4), 1193–1195. https://doi.org/10.3201/eid2704.204945
Ulrich, L., Wernike, K., Hoffmann, D., Mettenleiter, T. C., & Beer, M. (2020). Experimental Infection of Cattle with SARS-CoV-2. Emerging Infectious Diseases, 26(12), 2979–2981. https://doi.org/10.3201/eid2612.203799
Warren, C. J., & Sawyer, S. L. (2019). How host genetics dictates successful viral zoonosis. PLOS Biology, 17(4), e3000217. https://doi.org/10.1371/journal.pbio.3000217
Worobey, M., Levy, J. I., Malpica Serrano, L., Crits-Christoph, A., Pekar, J. E., Goldstein, S. A., Rasmussen, A. L., Kraemer, M. U. G., Newman, C., Koopmans, M. P. G., Suchard, M. A., Wertheim, J. O., Lemey, P., Robertson, D. L., Garry, R. F., Holmes, E. C., Rambaut, A., & Andersen, K. G. (2022). The Huanan Seafood Wholesale Market in Wuhan was the early epicenter of the COVID-19 pandemic. Science, 377(6609), 951–959. https://doi.org/10.1126/science.abp8715
Wu, L., Chen, Q., Liu, K., Wang, J., Han, P., Zhang, Y., Hu, Y., Meng, Y., Pan, X., Qiao, C., Tian, S., Du, P., Song, H., Shi, W., Qi, J., Wang, H.-W., Yan, J., Gao, G. F., & Wang, Q. (2020). Broad host range of SARS-CoV-2 and the molecular basis for SARS-CoV-2 binding to cat ACE2. Cell Discovery, 6(1), 68. https://doi.org/10.1038/s41421-020-00210-9
Zhou, P., Yang, X.-L., Wang, X.-G., Hu, B., Zhang, L., Zhang, W., Si, H.-R., Zhu, Y., Li, B., Huang, C.-L., Chen, H.-D., Chen, J., Luo, Y., Guo, H., Jiang, R.-D., Liu, M.-Q., Chen, Y., Shen, X.-R., Wang, X., … Shi, Z.-L. (2020). A pneumonia outbreak associated with a new coronavirus of probable bat origin. Nature, 579(7798), 270–273. https://doi.org/10.1038/s41586-020-2012-7